Air Pollutants (part 25 of 72)
Homo sapiens, Comparative Toxicogenomics Database, MeSH D000393

- [Air Pollutants results in increased abundance of Particulate Matter] which results in increased expression of GRIK4 mRNA (PMID 37586242)
- [Smoke results in increased abundance of Air Pollutants] which results in decreased expression of GRIN1 mRNA (PMID 38245732)
- [Air Pollutants results in increased abundance of Particulate Matter] which results in increased expression of GRIN2D mRNA (PMID 37586242)
- [Air Pollutants results in increased abundance of Ozone] which affects the expression of GRIN3B mRNA (PMID 35430440)
- [Air Pollutants results in increased abundance of Particulate Matter analog] which results in decreased expression of GRINA mRNA (PMID 38156290)
- [Air Pollutants results in increased abundance of Particulate Matter] which results in decreased expression of GRINA mRNA (PMID 38156290)
- [Air Pollutants results in increased abundance of Particulate Matter] which results in increased expression of GRINA mRNA (PMID 37586242)
- [Air Pollutants results in increased abundance of Ozone] which affects the expression of GRIPAP1 mRNA (PMID 35430440)
- [Air Pollutants results in increased abundance of Particulate Matter] which results in increased expression of GRK1 mRNA (PMID 37586242)
- [Air Pollutants results in increased abundance of Ozone] which affects the expression of GRK2 mRNA (PMID 35430440)
- [Air Pollutants results in increased abundance of [Acrolein co-treated with methacrylaldehyde co-treated with alpha-pinene co-treated with Ozone]] which results in increased oxidation of GRK6 mRNA (PMID 32699268)
- [Air Pollutants results in increased abundance of Ozone] which affects the expression of GRK6 mRNA (PMID 35430440)
- [Air Pollutants results in increased abundance of [Acrolein co-treated with methacrylaldehyde co-treated with alpha-pinene co-treated with Ozone]] which results in increased oxidation of GRN mRNA (PMID 32699268)
- [Air Pollutants results in increased abundance of Ozone] which affects the expression of GRN mRNA (PMID 35430440)
- [Air Pollutants results in increased abundance of Ozone] which affects the expression of GRPEL1 mRNA (PMID 35430440)
- [Air Pollutants results in increased abundance of Particulate Matter] which results in decreased expression of GRPEL1 mRNA (PMID 37586242)
- [Air Pollutants results in increased abundance of Particulate Matter] which results in decreased expression of GRSF1 mRNA (PMID 37586242)
- [Smoke results in increased abundance of Air Pollutants] which results in increased expression of GRWD1 mRNA (PMID 38245732)
- [Air Pollutants results in increased abundance of Particulate Matter analog] which results in increased expression of GSAP mRNA (PMID 38156290)
- [Air Pollutants results in increased abundance of Particulate Matter] which results in increased expression of GSAP mRNA (PMID 38156290)
- [Air Pollutants results in increased abundance of Particulate Matter analog] which results in decreased expression of GSDMC mRNA (PMID 38156290)
- [Air Pollutants results in increased abundance of Particulate Matter] which results in decreased expression of GSDMC mRNA (PMID 38156290)
- [Air Pollutants results in increased abundance of Particulate Matter] which results in decreased expression of GSDME mRNA (PMID 37586242)
- [Air Pollutants results in increased abundance of [Acrolein co-treated with methacrylaldehyde co-treated with alpha-pinene co-treated with Ozone]] which results in increased expression of GSE1 mRNA (PMID 32699268)
- [Air Pollutants results in increased abundance of Ozone] which affects the expression of GSK3B mRNA (PMID 35430440)
- [Air Pollutants results in increased abundance of Ozone] which affects the expression of GSKIP mRNA (PMID 35430440)
- [Air Pollutants results in increased abundance of Particulate Matter] which results in decreased expression of GSKIP mRNA (PMID 37586242)
- [Air Pollutants results in increased abundance of Particulate Matter] which results in increased expression of GSKIP mRNA (PMID 38156290)
- [Air Pollutants results in increased abundance of Particulate Matter] which results in increased expression of GSPT1 mRNA (PMID 38200189)
- [Air Pollutants results in increased abundance of Particulate Matter] which results in decreased expression of GSPT2 mRNA (PMID 37586242)
- [[Vehicle Emissions results in increased abundance of Soot] co-treated with [Air Pollutants results in increased abundance of [Sulfur Dioxide co-treated with Nitrogen Dioxide]]] results in increased expression of GSTA1 mRNA (PMID 35736886)
- [Air Pollutants results in increased abundance of Particulate Matter] which results in decreased expression of GSTM1 mRNA (PMID 26298100)
- GSTM1 gene polymorphism affects the susceptibility to Air Pollutants (PMID 22732554)
- GSTM1 inhibits the reaction [[Air Pollutants results in increased abundance of Ozone] which results in increased degradation of and results in decreased expression of IKBKB protein] (PMID 21621609)
- [Air Pollutants results in increased abundance of Ozone] which results in increased expression of GSTM4 mRNA (PMID 22196529)
- [Air Pollutants results in increased abundance of Particulate Matter] which results in decreased expression of GSTM4 mRNA (PMID 38156290)
- [Air Pollutants results in increased abundance of Particulate Matter] which results in decreased expression of GSTO1 mRNA (PMID 37586242)
- GSTP1 gene polymorphism affects the susceptibility to Air Pollutants (PMID 20194081, 22732554)
- GSTP1 gene SNP affects the susceptibility to [Air Pollutants results in increased abundance of Particulate Matter] (PMID 22228263, 24117884)
- GSTP1 gene SNP affects the susceptibility to [Air Pollutants results in increased abundance of Sulfur Dioxide] (PMID 22228263)
- GSTP1 gene SNP results in increased susceptibility to [Air Pollutants results in increased abundance of Particulate Matter] (PMID 30477822)
- [GSTP1 gene SNP results in increased susceptibility to [Air Pollutants results in increased abundance of Particulate Matter]] which results in increased abundance of Homocysteine (PMID 30477822)
- GSTP1 gene SNP results in increased susceptibility to [[Vehicle Emissions results in increased abundance of Air Pollutants] which results in increased abundance of Nitrogen Dioxide] (PMID 29624745)
- GSTT1 gene polymorphism affects the susceptibility to Air Pollutants (PMID 22732554)
- GSTT1 gene SNP affects the susceptibility to [Air Pollutants results in increased abundance of Nitrogen Dioxide] (PMID 37386634)
- [Air Pollutants results in increased abundance of Ozone] which affects the expression of GSTZ1 mRNA (PMID 35430440)
- [Smoke results in increased abundance of Air Pollutants] which results in decreased expression of GTF2A1 mRNA (PMID 38245732)
- [Air Pollutants results in increased abundance of Ozone] which affects the expression of GTF2A2 mRNA (PMID 35430440)
- [Air Pollutants results in increased abundance of Particulate Matter] which results in decreased expression of GTF2A2 mRNA (PMID 37586242)
- [Air Pollutants results in increased abundance of Particulate Matter] which results in decreased expression of GTF2E1 mRNA (PMID 37586242)
- [Air Pollutants results in increased abundance of Particulate Matter] which results in decreased expression of GTF2E2 mRNA (PMID 37586242)
- [Air Pollutants results in increased abundance of [Acrolein co-treated with methacrylaldehyde co-treated with alpha-pinene co-treated with Ozone]] which results in increased oxidation of GTF2F1 mRNA (PMID 32699268)
- [Air Pollutants results in increased abundance of Ozone] which affects the expression of GTF2F1 mRNA (PMID 35430440)
- [Air Pollutants results in increased abundance of Ozone] which affects the expression of GTF2H1 mRNA (PMID 35430440)
- [Air Pollutants results in increased abundance of Particulate Matter] which results in increased expression of GTF2H2C mRNA (PMID 38156290)
- [Air Pollutants results in increased abundance of [Acrolein co-treated with methacrylaldehyde co-treated with alpha-pinene co-treated with Ozone]] which results in decreased expression of GTF2H3 mRNA (PMID 32699268)
- [Air Pollutants results in increased abundance of Particulate Matter] which results in decreased expression of GTF2H3 mRNA (PMID 37586242)
- [Air Pollutants results in increased abundance of Ozone] which affects the expression of GTF2H5 mRNA (PMID 35430440)
- [Air Pollutants results in increased abundance of Particulate Matter] which results in decreased expression of GTF2I mRNA (PMID 38156290)
- [Air Pollutants results in increased abundance of Particulate Matter] which results in increased expression of GTF2I mRNA (PMID 37586242)
- [Air Pollutants results in increased abundance of Ozone] which affects the expression of GTF3A mRNA (PMID 35430440)
- [Air Pollutants results in increased abundance of Particulate Matter] which results in decreased expression of GTF3A mRNA (PMID 37586242)
- [Air Pollutants results in increased abundance of [Acrolein co-treated with methacrylaldehyde co-treated with alpha-pinene co-treated with Ozone]] which results in decreased expression of GTF3C2 mRNA (PMID 32699268)
- [Air Pollutants results in increased abundance of Ozone] which affects the expression of GTF3C3 mRNA (PMID 35430440)
- [Air Pollutants results in increased abundance of Particulate Matter] which results in increased expression of GTF3C3 mRNA (PMID 38156290)
- [Air Pollutants results in increased abundance of Particulate Matter] which results in decreased expression of GTF3C6 mRNA (PMID 37586242)
- [Air Pollutants results in increased abundance of Ozone] which affects the expression of GTPBP1 mRNA (PMID 35430440)
- [Air Pollutants results in increased abundance of [Acrolein co-treated with methacrylaldehyde co-treated with alpha-pinene co-treated with Ozone]] which results in increased oxidation of GTPBP10 mRNA (PMID 32699268)
- [[Coal results in increased abundance of Smoke] which results in increased abundance of Air Pollutants] which results in decreased expression of GTPBP10 mRNA (PMID 26468118)
- [Air Pollutants results in increased abundance of [Acrolein co-treated with methacrylaldehyde co-treated with alpha-pinene co-treated with Ozone]] which results in increased expression of and results in increased oxidation of GTPBP2 mRNA (PMID 32699268)
- [Air Pollutants results in increased abundance of Particulate Matter analog] which results in increased expression of GTPBP2 mRNA (PMID 38156290)
- [Air Pollutants results in increased abundance of Particulate Matter] which results in increased expression of GTPBP2 mRNA (PMID 37586242, 38156290)
- [Air Pollutants results in increased abundance of Particulate Matter] which results in decreased expression of GTPBP4 mRNA (PMID 37586242)
- [Air Pollutants results in increased abundance of Ozone] which affects the expression of GTPBP6 mRNA (PMID 35430440)
- [Air Pollutants results in increased abundance of Particulate Matter] which results in decreased expression of GTPBP8 mRNA (PMID 37586242)
- [Air Pollutants results in increased abundance of Ozone] which affects the expression of GTSE1 mRNA (PMID 35430440)
- [Air Pollutants results in increased abundance of Particulate Matter] which results in decreased expression of GTSE1 mRNA (PMID 38156290)
- [Air Pollutants results in increased abundance of Particulate Matter] which results in increased expression of GUCA1B mRNA (PMID 38156290)
- [Air Pollutants results in increased abundance of [Acrolein co-treated with methacrylaldehyde co-treated with alpha-pinene co-treated with Ozone]] which results in increased expression of and results in increased oxidation of GUCD1 mRNA (PMID 32699268)
- [Air Pollutants results in increased abundance of [Acrolein co-treated with methacrylaldehyde co-treated with alpha-pinene co-treated with Ozone]] which results in decreased expression of GUF1 mRNA (PMID 32699268)
- [Air Pollutants results in increased abundance of Particulate Matter] which results in increased expression of GUF1 mRNA (PMID 38156290)
- [Air Pollutants results in increased abundance of [Acrolein co-treated with methacrylaldehyde co-treated with alpha-pinene co-treated with Ozone]] which results in increased oxidation of GUK1 mRNA (PMID 32699268)
- [Air Pollutants results in increased abundance of Ozone] which affects the expression of GUK1 mRNA (PMID 35430440)
- [Air Pollutants results in increased abundance of Particulate Matter analog] which results in increased expression of GULP1 mRNA (PMID 38156290)
- [Air Pollutants results in increased abundance of Particulate Matter] which results in decreased expression of GULP1 mRNA (PMID 37586242)
- [Air Pollutants results in increased abundance of Particulate Matter] which results in increased expression of GULP1 mRNA (PMID 38156290)
- [Air Pollutants results in increased abundance of [Acrolein co-treated with methacrylaldehyde co-treated with alpha-pinene co-treated with Ozone]] which results in increased expression of and results in increased oxidation of GUSB mRNA (PMID 32699268)
- [Air Pollutants results in increased abundance of Ozone] which affects the expression of GUSB mRNA (PMID 35430440)
- [Air Pollutants results in increased abundance of Particulate Matter] which results in increased expression of GUSBP1 mRNA (PMID 37586242)
- [Air Pollutants results in increased abundance of Particulate Matter] which results in increased expression of GUSBP11 mRNA (PMID 37586242)
- [Air Pollutants results in increased abundance of Particulate Matter] which results in increased expression of GUSBP2 mRNA (PMID 37586242)
- [Air Pollutants results in increased abundance of Particulate Matter] which results in increased expression of GVINP1 mRNA (PMID 38156290)
- [Air Pollutants results in increased abundance of Particulate Matter] which results in decreased expression of GXYLT1 mRNA (PMID 37586242)
- [[Coal results in increased abundance of Smoke] which results in increased abundance of Air Pollutants] which results in decreased expression of GXYLT1 mRNA (PMID 26468118)
- [Air Pollutants results in increased abundance of Particulate Matter analog] which results in decreased expression of GXYLT2 mRNA (PMID 38156290)
- [Air Pollutants results in increased abundance of Particulate Matter] which results in decreased expression of GXYLT2 mRNA (PMID 38156290)
- [Air Pollutants results in increased abundance of Particulate Matter] which results in decreased expression of GYG1 mRNA (PMID 37586242)
- [Air Pollutants results in increased abundance of Particulate Matter] which results in increased expression of GYPC mRNA (PMID 38200189)
- [Air Pollutants results in increased abundance of [Acrolein co-treated with methacrylaldehyde co-treated with alpha-pinene co-treated with Ozone]] which results in increased oxidation of GYS1 mRNA (PMID 32699268)
- [Air Pollutants results in increased abundance of Ozone] which affects the expression of GZF1 mRNA (PMID 35430440)
- [Air Pollutants results in increased abundance of Particulate Matter] which results in decreased expression of GZF1 mRNA (PMID 37586242)
- [Air Pollutants results in increased abundance of Particulate Matter] which results in increased expression of GZMM mRNA (PMID 37586242)
- [Smoke results in increased abundance of Air Pollutants] which results in increased expression of H1-0 mRNA (PMID 38245732)
- [Air Pollutants results in increased abundance of Particulate Matter] which results in decreased expression of H1-1 mRNA (PMID 38156290)
- [Air Pollutants results in increased abundance of Particulate Matter] which results in increased expression of H1-1 mRNA (PMID 37586242)
- [Smoke results in increased abundance of Air Pollutants] which results in increased expression of H1-10 mRNA (PMID 38245732)
- [Air Pollutants results in increased abundance of [Acrolein co-treated with methacrylaldehyde co-treated with alpha-pinene co-treated with Ozone]] which results in increased expression of H1-3 mRNA (PMID 32699268)
- [Air Pollutants results in increased abundance of Particulate Matter analog] which results in decreased expression of H1-3 mRNA (PMID 38156290)
- [Air Pollutants results in increased abundance of Particulate Matter] which results in decreased expression of H1-3 mRNA (PMID 38156290)
- [Air Pollutants results in increased abundance of Particulate Matter] which results in increased expression of H1-3 mRNA (PMID 37586242)
- [Air Pollutants results in increased abundance of Particulate Matter] which results in increased expression of H1-4 mRNA (PMID 37586242)
- [Air Pollutants results in increased abundance of Particulate Matter] which results in decreased expression of H1-5 mRNA (PMID 38156290)
- [Air Pollutants results in increased abundance of Particulate Matter] which results in increased expression of H1-5 mRNA (PMID 37586242)
- [Air Pollutants results in increased abundance of Particulate Matter] which results in increased expression of H1-7 mRNA (PMID 37586242)
- [Air Pollutants results in increased abundance of Particulate Matter] which results in increased expression of H1-8 mRNA (PMID 37586242)
- [Air Pollutants results in increased abundance of Particulate Matter analog] which results in decreased expression of H19 mRNA (PMID 38156290)
- [Air Pollutants results in increased abundance of Particulate Matter] which affects the methylation of H19 gene (PMID 33287817)
- [Air Pollutants results in increased abundance of Particulate Matter] which results in decreased expression of H19 mRNA (PMID 38156290)
- [Smoke results in increased abundance of Air Pollutants] which results in increased expression of H19 mRNA (PMID 38245732)
- [Air Pollutants results in increased abundance of Particulate Matter] which results in decreased expression of H2AC11 mRNA (PMID 37586242, 38200189)
- [Air Pollutants results in increased abundance of Particulate Matter] which results in decreased expression of H2AC12 mRNA (PMID 38156290)
- [Air Pollutants results in increased abundance of Particulate Matter] which results in increased expression of H2AC13 mRNA (PMID 37586242)
- [Air Pollutants results in increased abundance of Particulate Matter] which results in decreased expression of H2AC14 mRNA (PMID 38156290)
- [Air Pollutants results in increased abundance of Particulate Matter] which results in increased expression of H2AC14 mRNA (PMID 37586242)
- [Smoke results in increased abundance of Air Pollutants] which results in decreased expression of H2AC14 mRNA (PMID 38245732)
- [Air Pollutants results in increased abundance of Particulate Matter] which results in decreased expression of H2AC15 mRNA (PMID 38156290)
- [Air Pollutants results in increased abundance of Particulate Matter] which results in decreased expression of H2AC17 mRNA (PMID 38156290)
- [Smoke results in increased abundance of Air Pollutants] which results in increased expression of H2AC17 mRNA (PMID 38245732)
- [Air Pollutants results in increased abundance of Particulate Matter analog] which results in decreased expression of H2AC21 mRNA (PMID 38156290)
- [Air Pollutants results in increased abundance of Particulate Matter] which results in decreased expression of H2AC21 mRNA (PMID 38200189)
- [Air Pollutants results in increased abundance of Particulate Matter analog] which results in decreased expression of H2AC25 mRNA (PMID 38156290)
- [Air Pollutants results in increased abundance of Particulate Matter] which results in decreased expression of H2AC25 mRNA (PMID 38156290)
- [Air Pollutants results in increased abundance of Particulate Matter] which results in increased expression of H2AC4 mRNA (PMID 37586242)
- [Air Pollutants results in increased abundance of [Acrolein co-treated with methacrylaldehyde co-treated with alpha-pinene co-treated with Ozone]] which results in increased expression of H2AC6 mRNA (PMID 32699268)
- [Air Pollutants results in increased abundance of Particulate Matter] which results in decreased expression of H2AC6 mRNA (PMID 37586242, 38156290, 38200189)
- [Air Pollutants results in increased abundance of Particulate Matter] which results in increased expression of H2AC8 mRNA (PMID 37586242)
- [Air Pollutants results in increased abundance of Particulate Matter analog] which results in decreased expression of H2AJ mRNA (PMID 38156290)
- [[Coal results in increased abundance of Smoke] which results in increased abundance of Air Pollutants] which results in increased expression of H2AP mRNA (PMID 26468118)
- 2-methyl-2H-pyrazole-3-carboxylic acid (2-methyl-4-o-tolylazophenyl)amide inhibits the reaction [[Air Pollutants results in increased abundance of Benzo(a)pyrene] which results in increased expression of H2AX protein] (PMID 36982514)
- [Air Pollutants results in increased abundance of Benzo(a)pyrene] which results in increased expression of H2AX protein (PMID 36982514)
- [Air Pollutants results in increased abundance of Particulate Matter analog] which results in increased expression of H2AX protein (PMID 38156290)
- [Air Pollutants results in increased abundance of Particulate Matter] which results in increased expression of H2AX protein (PMID 38156290)
- [Air Pollutants results in increased abundance of Particulate Matter] which results in increased phosphorylation of H2AX protein (PMID 25460656)
- [Air Pollutants results in increased abundance of Particulate Matter] which results in decreased expression of H2AZ1 mRNA (PMID 37586242, 38156290)
- [Air Pollutants results in increased abundance of Particulate Matter] which results in decreased expression of H2AZ2 mRNA (PMID 37586242)
- [Air Pollutants results in increased abundance of Particulate Matter] which results in increased expression of H2BC10 mRNA (PMID 37586242)
- [Air Pollutants results in increased abundance of [Acrolein co-treated with methacrylaldehyde co-treated with alpha-pinene co-treated with Ozone]] which results in increased expression of H2BC11 mRNA (PMID 32699268)
- [Air Pollutants results in increased abundance of Particulate Matter analog] which results in decreased expression of H2BC11 mRNA (PMID 38156290)
- [Air Pollutants results in increased abundance of Particulate Matter] which results in decreased expression of H2BC11 mRNA (PMID 38200189)
- [Smoke results in increased abundance of Air Pollutants] which results in increased expression of H2BC11 mRNA (PMID 38245732)
- [Air Pollutants results in increased abundance of Particulate Matter] which results in decreased expression of H2BC12 mRNA (PMID 38156290)
- [Air Pollutants results in increased abundance of Particulate Matter] which results in increased expression of H2BC13 mRNA (PMID 37586242)
- [Air Pollutants results in increased abundance of Particulate Matter] which results in decreased expression of H2BC14 mRNA (PMID 38156290)
- [Air Pollutants results in increased abundance of Particulate Matter] which results in increased expression of H2BC14 mRNA (PMID 37586242)
- [Air Pollutants results in increased abundance of Particulate Matter] which results in increased expression of H2BC17 mRNA (PMID 37586242)
- [Air Pollutants results in increased abundance of Particulate Matter] which results in decreased expression of H2BC19P mRNA (PMID 38156290)
- [Air Pollutants results in increased abundance of Particulate Matter analog] which results in decreased expression of H2BC20P mRNA (PMID 38156290)
- [Air Pollutants results in increased abundance of Particulate Matter] which results in decreased expression of H2BC20P mRNA (PMID 38156290)
- [Air Pollutants results in increased abundance of Ozone] which affects the expression of H2BC21 mRNA (PMID 35430440)
- [Air Pollutants results in increased abundance of Particulate Matter] which results in decreased expression of H2BC21 mRNA (PMID 38200189)
- [Air Pollutants results in increased abundance of Particulate Matter] which results in decreased expression of H2BC3 mRNA (PMID 38156290)
- [Air Pollutants results in increased abundance of Particulate Matter] which results in increased expression of H2BC3 mRNA (PMID 37586242)
- [Smoke results in increased abundance of Air Pollutants] which results in increased expression of H2BC4 mRNA (PMID 38245732)
- [Air Pollutants results in increased abundance of Particulate Matter] which results in increased expression of H2BC5 mRNA (PMID 37586242)
- [Air Pollutants results in increased abundance of Particulate Matter] which results in increased expression of H2BC6 mRNA (PMID 37586242)
- [Air Pollutants results in increased abundance of Particulate Matter] which results in increased expression of H2BC7 mRNA (PMID 37586242)
- [Air Pollutants results in increased abundance of Particulate Matter] which results in increased expression of H2BC8 mRNA (PMID 37586242)
- [Air Pollutants results in increased abundance of Particulate Matter analog] which results in decreased expression of H2BC9 mRNA (PMID 38156290)
- [Air Pollutants results in increased abundance of Particulate Matter] which results in decreased expression of H2BC9 mRNA (PMID 38156290)
- [Air Pollutants results in increased abundance of Particulate Matter] which results in increased expression of H2BC9 mRNA (PMID 37586242)
- [Air Pollutants results in increased abundance of Particulate Matter] which results in decreased expression of H3-3A mRNA (PMID 35653832)
- [Air Pollutants results in increased abundance of [Acrolein co-treated with methacrylaldehyde co-treated with alpha-pinene co-treated with Ozone]] which results in increased oxidation of H3-3B mRNA (PMID 32699268)
- [Air Pollutants results in increased abundance of Particulate Matter] which results in increased expression of H3C1 mRNA (PMID 37586242)
- [Air Pollutants results in increased abundance of Particulate Matter] which results in decreased expression of H3C10 mRNA (PMID 38156290, 38200189)
- [Air Pollutants results in increased abundance of [Acrolein co-treated with methacrylaldehyde co-treated with alpha-pinene co-treated with Ozone]] which results in increased expression of H3C11 mRNA (PMID 32699268)
- [Air Pollutants results in increased abundance of Particulate Matter] which results in increased expression of H3C11 mRNA (PMID 37586242)
- [Air Pollutants results in increased abundance of Particulate Matter] which results in increased expression of H3C2 mRNA (PMID 37586242)
- [Air Pollutants results in increased abundance of Particulate Matter] which results in increased expression of H3C3 mRNA (PMID 37586242)
- [Air Pollutants results in increased abundance of [Acrolein co-treated with methacrylaldehyde co-treated with alpha-pinene co-treated with Ozone]] which results in increased expression of H3C4 mRNA (PMID 32699268)
- [[Coal results in increased abundance of Smoke] which results in increased abundance of Air Pollutants] which results in decreased expression of H3C6 mRNA (PMID 26468118)
- [Air Pollutants results in increased abundance of Particulate Matter] which results in increased expression of H3C7 mRNA (PMID 37586242)
- [Air Pollutants results in increased abundance of Particulate Matter] which results in decreased expression of H3C8 mRNA (PMID 38156290)
- [Air Pollutants results in increased abundance of Particulate Matter] which results in increased expression of H3C8 mRNA (PMID 37586242)
- [Air Pollutants results in increased abundance of Ozone] which affects the expression of H3F3A mRNA (PMID 35430440)
- [Air Pollutants results in increased abundance of Ozone] which affects the expression of H3F3B mRNA (PMID 35430440)
- [Air Pollutants results in increased abundance of Particulate Matter] which results in decreased expression of H3Y1 mRNA (PMID 38200189)
- [Air Pollutants results in increased abundance of Particulate Matter] which results in increased expression of H4C1 mRNA (PMID 37586242)
- [Air Pollutants results in increased abundance of Particulate Matter] which results in decreased expression of H4C11 mRNA (PMID 38156290)
- [Air Pollutants results in increased abundance of Particulate Matter] which results in decreased expression of H4C12 mRNA (PMID 38200189)
- [Air Pollutants results in increased abundance of Particulate Matter] which results in increased expression of H4C13 mRNA (PMID 37586242)
- [Air Pollutants results in increased abundance of Ozone] which affects the expression of H4C16 mRNA (PMID 35430440)
- [Air Pollutants results in increased abundance of Particulate Matter] which results in decreased expression of H4C2 mRNA (PMID 38156290)
- [Air Pollutants results in increased abundance of Particulate Matter] which results in increased expression of H4C2 mRNA (PMID 37586242)
- [Air Pollutants results in increased abundance of Particulate Matter] which results in decreased expression of H4C3 mRNA (PMID 37586242)
- [Air Pollutants results in increased abundance of Particulate Matter] which results in decreased expression of H4C4 mRNA (PMID 38156290)
- [Air Pollutants results in increased abundance of Particulate Matter] which results in increased expression of H4C5 mRNA (PMID 37586242)
- [[Coal results in increased abundance of Smoke] which results in increased abundance of Air Pollutants] which results in increased expression of H4C7 mRNA (PMID 26468118)
- [Air Pollutants results in increased abundance of Particulate Matter] which results in increased expression of H4C8 mRNA (PMID 37586242)
- [Air Pollutants results in increased abundance of [Acrolein co-treated with methacrylaldehyde co-treated with alpha-pinene co-treated with Ozone]] which results in increased expression of H4C9 mRNA (PMID 32699268)
- [Air Pollutants results in increased abundance of Nitrogen Oxides] which affects the methylation of HAAO gene (PMID 34941772)
- [Air Pollutants results in increased abundance of Particulate Matter] which results in decreased expression of HACD2 mRNA (PMID 37586242)
- [Smoke results in increased abundance of Air Pollutants] which results in decreased expression of HACD2 mRNA (PMID 38245732)
- [Air Pollutants results in increased abundance of [Acrolein co-treated with methacrylaldehyde co-treated with alpha-pinene co-treated with Ozone]] which results in increased oxidation of HACD3 mRNA (PMID 32699268)
